MNXR171165: (S)-2-hydroxyglutarate dehydrogenase

Reaction: 2-oxoglutarate + a quinol = (S)-2-hydroxyglutarate + a quinone
Mass and charge balanced.
Compounds:
- 2-oxoglutarate (MNXM1368744; chebi:16810), C5H4O5, charge -2, SMILES O=C([O-])CCC(=O)C(=O)[O-]
- a quinol (MNXM56807; chebi:24646), C6H2O2*4, charge 0, SMILES [*]C1=C([*])C(O)=C([*])C([*])=C1O
- (S)-2-hydroxyglutarate (MNXM733231; chebi:16782), C5H6O5, charge -2, SMILES O=C([O-])CC[C@H](O)C(=O)[O-]
- a quinone (MNXM740099; chebi:132124), C6O2*4, charge 0, SMILES [*]C1=C([*])C(=O)C([*])=C([*])C1=O
EC numbers: 1.1.5.13 ((S)-2-hydroxyglutarate dehydrogenase)

The same reaction in each source database:
- Rhea 58664: (S)-2-hydroxyglutarate + a quinone = a quinol + 2-oxoglutarate
